PRDM4 (Homo sapiens): relations recorded in Comparative Toxicogenomics Database
This database curates links between chemicals and genes. Its gene-to-gene pairs are inferred by rule, often only because both genes are linked to the same chemical, so the cited papers may not show a direct effect.

PRDM4 has its expression controlled by INS [PMID 28628672].
PRDM4 is affected by 17beta-estradiol [PMID 21185374]; 3-isobutyl-1-methyl-7H-xanthine [PMID 28628672]; N(alpha)-methyl-L-tryptophan [PMID 31054353]; N-Nitrosopyrrolidine [PMID 32234424]; acrylamide [PMID 32763439]; atrazine [PMID 22378314]; bisphenol A [PMID 28628672, 31601247]; bisphenol F [PMID 28628672]; caffeine [PMID 35688186]; carbamazepine [PMID 25979313]; copper(II) sulfate [PMID 19549813]; cyclosporin A [PMID 20106945, 25562108, 27989131]; dexamethasone [PMID 28628672]; doxorubicin [PMID 29803840]; formaldehyde [PMID 20655997]; fulvestrant [PMID 31601247]; geraniol [PMID 27683099]; indometacin [PMID 28628672]; paclitaxel [PMID 15907983]; paracetamol [PMID 29067470]; piroxicam [PMID 21858171]; temozolomide [PMID 31758290]; urethane [PMID 28818685]; valproic acid [PMID 25979313].